Type: synthetic organic

Targets:
1. furin, paired basic amino acid cleaving enzyme [FURIN] (inhibitor, inhibition; pKi 9.1; human; PMID 20038105)
2. proprotein convertase subtilisin/kexin type 1 [PCSK1] (inhibitor, inhibition; pKi 9.1; human; PMID 20038105)
3. proprotein convertase subtilisin/kexin type 5 [PCSK5] (inhibitor, inhibition; pKi 8.8; human; PMID 20038105)
4. proprotein convertase subtilisin/kexin type 6 [PCSK6] (inhibitor, inhibition; pKi 9.2; human; PMID 20038105)

Ligand: phenylacetyl-Arg-Val-Arg-4-amidinobenzylamide